The Curvature-stabilizing Protein YOP1 (YOP1) Family (TC 8.A.108)
============================================================

Transporter Classification Database family. Class 8: Accessory Factors Involved in Transport; subclass 8.A: Auxiliary transport proteins. 9 transport systems.

8.A.108.1.1  The ER curvature-stabilizing protein, YOP1, of 180 aas and 4 probable TMSs in a 2 + 2 arrangement (Powers et al. 2017). See family description for details.
  Example: YOP1 of Saccharomyces cerevisiae (Baker's yeast)
  Protein: YOP1 (Q12402) - Protein YOP1 - Saccharomyces cerevisiae (strain ATCC 204508 / S288c) (Baker's yeast) - 2 TMS - Endoplasmic reticulum membrane / Multi-pass membrane protein

8.A.108.1.2  Uncharacterized receptor expression-enhancing protein 3-like isoform X2 of 229 aas and 3 putative TMSs.
  Example: UP of Neolamprologus brichardi
  Protein: XP_006801708.1 - PREDICTED: receptor expression-enhancing protein 3-like isoform X2 - Neolamprologus brichardi - 1 TMS

8.A.108.1.3  Uncharacterized protein of 221aas and 3 TMSs
  Example: UP of Sarcophaga bullata
  Protein: TMW43345.1 - hypothetical protein DOY81_011576 - Sarcophaga bullata - 3 TMS

8.A.108.1.4  Uncharacterized protein of 197 aas and 3 TMSs
  Example: UP of Aphanomyces invadans
  Protein: XP_008864774.1 - hypothetical protein H310_02880 - Aphanomyces invadans - 3 TMS

8.A.108.1.5  Uncharacterized protein of 161 aas and 2 - 4 TMSs. If 4 TMSs as for other family members, they occur in a 2 + 2 TMS arrangement.
  Example: UP of Caenorhabditis elegans
  Protein: NP_498893.1 - Uncharacterized protein CELE_C06E1.1 - Caenorhabditis elegans - 2 TMS

8.A.108.1.6  Uncharacterized protein of 270 aas and (3 or) 4 TMSs with a possible 1 + 2 + 1 TMS arrangement.
  Example: UP of Malassezia vespertilionis
  Protein: PKI83120.1 - hypothetical protein MVES_002733 - Malassezia vespertilionis - 3 TMS

8.A.108.1.7  S-phase cyclin A-associated protein in the endoplasmic reticulum, isoform X1 of 415 aas and 3 N-terminal TMSs in a 1 + 2 TMS arrangement.
  Example: Cyclin A of Sesamum indicum
  Protein: XP_011087967.1 - S phase cyclin A-associated protein in the endoplasmic reticulum isoform X1 - Sesamum indicum - 3 TMS

8.A.108.1.8  Atlastine, REEP1 or SPG31 of 201 aas and 3 N-terminal TMSs in a 1 + 2 TMS arrangement. The protein is required for endoplasmic reticulum (ER) network formation, shaping and remodeling; it links ER tubules to the cytoskeleton and may also enhance the cell surface expression of odorant receptors (Park et al. 2010). It may also play a role in long-term axonal maintenance (Falk et al. 2014)
  Example: REEP1 of Homo sapiens (Human)
  Protein: REEP1 (Q9H902) - Receptor expression-enhancing protein 1 - Homo sapiens (Human) - 3 TMS - Membrane

8.A.108.1.9  Receptor Expression-Enhancing Protein 6, REEP6, of 211 aas and probably 4 TMSs in a 2 + 2 TMS arrangement. The clinical and biological effects of REEP6 on tongue squamous cell carcinoma (TSCC) have been studied (Tseng et al. 2023). REEP6 controls the expression or transport of a subset of proteins/receptors. Thus, REEP6 is involved in the malignancy of TSCC and might serve as a potential diagnostic/prognostic biomarker and therapeutic target for TSCC patients (Tseng et al. 2023).
  Example: REEP6 of Homo sapiens
  Protein: REEP6 (Q96HR9) - Receptor expression-enhancing protein 6 - Homo sapiens (Human) - 2 TMS - Endoplasmic reticulum membrane / Multi-pass membrane protein